MNXR164782: ultra-long-chain ceramide synthase

Reaction: a sphingoid base + an ultra-long-chain omega-hydroxy fatty acyl-CoA = CoA + an ultra-long-chain omega-hydroxyceramide
Not balanced or not checked.
Compounds:
- a sphingoid base (MNXM1364423; metacycM:Sphingoids), C3H9NO2*, charge 1, SMILES [*][C@@H](O)[C@@H]([NH3+])CO
- an ultra-long-chain omega-hydroxy fatty acyl-CoA (MNXM743969; metacycM:Omega-hydroxylated-ULC-Fatty-Acyl-CoA), C48H84N7O18P3S*, charge -4, SMILES CC(C)(COP(=O)([O-])OP(=O)([O-])OC[C@H]1O[C@@H](N2C=NC3=C2N=CN=C3N)[C@H](O)[C@@H]1OP(=O)([O-])[O-])[C@@H](O)C(=O)NCCC(=O)NCCSC(=O)CCCCCCCCCCCCCCCCCCCCCCCCCC[*]O
- CoA (MNXM727276; chebi:57287), C21H32N7O16P3S, charge -4, SMILES CC(C)(COP(=O)([O-])OP(=O)([O-])OC[C@H]1O[C@@H](N2C=NC3=C2N=CN=C3N)[C@H](O)[C@@H]1OP(=O)([O-])[O-])[C@@H](O)C(=O)NCCC(=O)NCCS
- an ultra-long-chain omega-hydroxyceramide (MNXM743968; metacycM:Omega-OH-UCL-Ceramides), C30H60NO4*2, charge 0, SMILES [*][C@@H](O)[C@H](CO)NC(=O)CCCCCCCCCCCCCCCCCCCCCCCCCC[*]O
EC numbers: 2.3.1.298 (ultra-long-chain ceramide synthase)

The same reaction in each source database:
- MetaCyc RXN-20395: an ultra-long-chain omega-hydroxy fatty acyl-CoA + a sphingoid base => an ultra-long-chain omega-hydroxyceramide + coenzyme A + H+
